Organism: Gallus gallus
Source: miRTarBase
Content: experimentally tested microRNA to target interactions; genes are those of the organism named

Repressed targets with strong evidence (1):
- HSPA8 (heat shock protein family A (Hsp70) member 8): Luciferase reporter assay, qRT-PCR (site TGTGCACAGGAGGGGAGGTGA); PMID 35505302

microRNA: gga-miR-1306-5p
